Genome, Functional Gene Annotation, and Nuclear Transformation of the Heterokont Oleaginous Alga Nannochloropsis oceanica CCMP1779
Genome, Functional Gene Annotation, and Nuclear Transformation of the Heterokont Oleaginous Alga Nannochloropsis oceanica CCMP1779. Astrid Vieler, et al. PLoS Genet. 2012 Nov;8(11):e1003064. PMC3499364, F7

(A) Proposed pathway of desaturation and elongation of fatty acyl chains in the ER of Nannochloropsis. EPA, eicosapentaenoic acid (B) Proposed plastid (green) and ER (lilac) pathway and genes putatively involved in the synthesis of TAG in Nannochloropsis. Numbers indicate count of putative genes identified. Number of ER acyltransferases cannot be assigned unambiguously, multiple candidate genes are listed in . G3P, glycerol-3-phosphate, LPA, lysophosphatidic acid, PA, phosphatidic acid, MAG, monoacylglycerol, DAG, diacylglycerol, TAG, triacylglycerol, PL, polar glycerolipid. GPAT, glycerol-3-phosphate acyltransferase, LPAT, lysophosphatidic acid acyltransferase, PAP, phosphatidic acid phosphatase, LIPIN, Lipin, MGAT/DGAT mono-/diacylglycerolacyltransferase, PDAT, phospholipid-diacylglycerolacyltransferase.

Automatic matches of the figure's words to Mus musculus gene names (unchecked): Tag, pl, Mag, fa
